MNXR115302: Glycerol 1,2-cyclic phosphate 2-glycerophosphohydrolase

Reaction: H(+) (MNXM1) + sn-glycerol 3-phosphate (MNXM66) = glycerol 1,2-cyclic phosphate (MNXM4001) + H2O (WATER)
Mass and charge balanced.
Compounds:
- H(+) (MNXM1; mnx:PROTON), H, charge 1, SMILES [H+]
- sn-glycerol 3-phosphate (MNXM66; chebi:57597), C3H7O6P, charge -2, SMILES O=P([O-])([O-])OC[C@H](O)CO
- glycerol 1,2-cyclic phosphate (MNXM4001; chebi:57831), C3H6O5P, charge -1, SMILES O=P1([O-])OCC(CO)O1
- H2O (WATER; mnx:WATER), H2O, charge 0, SMILES [H]O[H]
EC numbers: 3.1.4.42 (glycerol-1,2-cyclic-phosphate 2-phosphodiesterase)

The same reaction in each source database:
- MetaCyc 3.1.4.42-RXN: glycerol 1,2-cyclic phosphate + H2O => H+ + sn-glycerol 3-phosphate
- ModelSEED rxn01916 (Glycerol 1,2-cyclic phosphate 2-glycerophosphohydrolase; R02648; glycerol-1,2-cyclic-phosphate 2-phosphodiesterase; rac-glycerol 1:2-cyclic phosphate 2-phosphodiesterase; rac-glycerol-1,2-cyclic-phosphate 2-glycerophosphohydrolase): H2O + Glycerol 1,2-cyclic phosphate = H+ + Glycerol-3-phosphate
